CTP biosynthesis via de novo pathway in Blochmanniella floridana

Class: Pyrimidine metabolism

Sub-pathway: UDP from UMP (UMPK route)
Step 1 of 1: Uridylate kinase, gene pyrH (Bfl273), UniProt Q7VRE4, EC 2.7.4.22
  UMP + ATP = UDP + ADP [RHEA:24400]
  Regulation: Inhibited by UTP.
  Location: Cytoplasm
  Evidence for the pathway: by sequence model

Sub-pathway: CTP from UDP
Step 2 of 2: CTP synthase, gene pyrG (Bfl156), UniProt Q7VQH4, EC 6.3.4.2
  UTP + L-glutamine + ATP + H2O = CTP + L-glutamate + ADP + phosphate + 2 H(+) [RHEA:26426]
  L-glutamine + H2O = L-glutamate + NH4(+) [RHEA:15889]
  UTP + NH4(+) + ATP = CTP + ADP + phosphate + 2 H(+) [RHEA:16597]
  Regulation: Allosterically activated by GTP, when glutamine is the substrate; GTP has no effect on the reaction when ammonia is the substrate. The allosteric effector GTP functions by stabilizing the protein conformation that binds the tetrahedral intermediate(s) formed during glutamine hydrolysis. Inhibited by the product CTP, via allosteric rather than competitive inhibition.
  Evidence for the pathway: by sequence model
